Biotin biosynthesis: steps and enzymes across species

Class: Cofactor biosynthesis. Curated in 634 organisms.

Members:
- 8-amino-7-oxononanoate synthase (EC 2.3.1.47), 225 proteins: 6-carboxyhexanoyl-[ACP] + L-alanine + H(+) = (8S)-8-amino-7-oxononanoate + holo-[ACP] + CO2
- Pimeloyl-[acyl-carrier protein] methyl ester esterase (EC 3.1.1.85), 106 proteins: 6-carboxyhexanoyl-[ACP] methyl ester + H2O = 6-carboxyhexanoyl-[ACP] + methanol + H(+)
- Putative 8-amino-7-oxononanoate synthase (EC 2.3.1.47), 64 proteins: 6-carboxyhexanoyl-[ACP] + L-alanine + H(+) = (8S)-8-amino-7-oxononanoate + holo-[ACP] + CO2
- Malonyl-[acyl-carrier protein] O-methyltransferase (EC 2.1.1.197), 50 proteins: malonyl-[ACP] + S-adenosyl-L-methionine = malonyl-[ACP] methyl ester + S-adenosyl-L-homocysteine
- Enoyl-[acyl-carrier-protein] reductase [NADH] FabI (EC 1.3.1.9), 7 proteins: a 2,3-saturated acyl-[ACP] + NAD(+) = a (2E)-enoyl-[ACP] + NADH + H(+)
- 8-amino-7-oxononanoate synthase 1 (EC 2.3.1.47), 5 proteins: 6-carboxyhexanoyl-[ACP] + L-alanine + H(+) = (8S)-8-amino-7-oxononanoate + holo-[ACP] + CO2
- 3-oxopimeloyl-[acyl-carrier-protein] synthase (EC 2.3.1.-), 4 proteins: malonyl-[ACP] + an acyl-CoA + H(+) = a 3-oxoacyl-[ACP] + CO2 + CoA; glutaryl-CoA + malonyl-[ACP] + H(+) = 3-oxo-6-carboxyhexanoyl-[ACP] + CO2 + CoA
- Biotin biosynthesis bifunctional protein BioHC (EC 3.1.1.1, 2.1.1.197), 3 proteins: a carboxylic ester + H2O = an alcohol + a carboxylate + H(+); malonyl-[ACP] + S-adenosyl-L-methionine = malonyl-[ACP] methyl ester + S-adenosyl-L-homocysteine
- Biotin biosynthesis bifunctional protein BioWF (EC 6.2.1.14, 2.3.1.47), 3 proteins: heptanedioate + ATP + CoA = 6-carboxyhexanoyl-CoA + AMP + diphosphate; 6-carboxyhexanoyl-[ACP] + L-alanine + H(+) = (8S)-8-amino-7-oxononanoate + holo-[ACP] + CO2
- 8-amino-7-oxononanoate synthase 2 (EC 2.3.1.47), 2 proteins: 6-carboxyhexanoyl-[ACP] + L-alanine + H(+) = (8S)-8-amino-7-oxononanoate + holo-[ACP] + CO2
- Malonyl-[acyl-carrier protein] O-methyltransferase 1 (EC 2.1.1.197), 2 proteins: malonyl-[ACP] + S-adenosyl-L-methionine = malonyl-[ACP] methyl ester + S-adenosyl-L-homocysteine
- Malonyl-[acyl-carrier protein] O-methyltransferase 2 (EC 2.1.1.197), 2 proteins: malonyl-[ACP] + S-adenosyl-L-methionine = malonyl-[ACP] methyl ester + S-adenosyl-L-homocysteine
- (S)-8-amino-7-oxononanoate synthase BioU (EC 2.6.1.121), 2 proteins: (8S)-8-amino-7-oxononanoate + L-lysyl-[protein] + CO2 = (7R,8S)-8-amino-7-(carboxyamino)nonanoate + (S)-2-amino-6-oxohexanoyl-[protein] + 2 H(+); (8S)-8-amino-7-oxononanoate + L-lysyl-[protein] + NADPH + H(+) = N(6)-[(2S,3R)-2-amino-8-carboxyoctan-3-yl]-L-lysyl-[protein] + NADP(+) + H2O; N(6)-[(2S,3R)-2-amino-8-carboxyoctan-3-yl]-L-lysyl-[protein] + CO2 + NADP(+) + H2O = (7R,8S)-8-amino-7-(carboxyamino)nonanoate + (S)-2-amino-6-oxohexanoyl-[protein] + NADPH + 3 H(+); (8S)-8-amino-7-oxononanoate + L-lysyl-[protein] + NADH + H(+) = N(6)-[(2S,3R)-2-amino-8-carboxyoctan-3-yl]-L-lysyl-[protein] + NAD(+) + H2O; N(6)-[(2S,3R)-2-amino-8-carboxyoctan-3-yl]-L-lysyl-[protein] + CO2 + NAD(+) + H2O = (7R,8S)-8-amino-7-(carboxyamino)nonanoate + (S)-2-amino-6-oxohexanoyl-[protein] + NADH + 3 H(+)
- 8-amino-7-oxononanoate synthase/2-amino-3-ketobutyrate coenzyme A ligase (EC 2.3.1.29, 2.3.1.47), 1 protein: 6-carboxyhexanoyl-[ACP] + L-alanine + H(+) = (8S)-8-amino-7-oxononanoate + holo-[ACP] + CO2; glycine + acetyl-CoA = (2S)-2-amino-3-oxobutanoate + CoA
- Succinate--glutarate CoA-transferase (EC 2.8.3.-), 1 protein: succinyl-CoA + glutarate = glutaryl-CoA + succinate
- Biotin biosynthesis cytochrome P450 (EC 1.14.14.46), 1 protein: a C2-C8-saturated long-chain fatty acyl-[ACP] + 2 reduced [flavodoxin] + 3 O2 = 6-carboxyhexanoyl-[ACP] + a fatty aldehyde + 2 oxidized [flavodoxin] + 3 H2O + 3 H(+)
- Putative 8-amino-7-oxononanoate synthase 2 (EC 2.3.1.47), 1 protein: 6-carboxyhexanoyl-[ACP] + L-alanine + H(+) = (8S)-8-amino-7-oxononanoate + holo-[ACP] + CO2
- Biotin biosynthesis bifunctional protein BioCD (EC 2.1.1.197, 6.3.3.3), 1 protein: (7R,8S)-7,8-diammoniononanoate + CO2 + ATP = (4R,5S)-dethiobiotin + ADP + phosphate + 3 H(+); malonyl-[ACP] + S-adenosyl-L-methionine = malonyl-[ACP] methyl ester + S-adenosyl-L-homocysteine

Sub-pathway: 8-amino-7-oxononanoate from pimeloyl-CoA
Step 1 of 1:
- 8-amino-7-oxononanoate synthase (EC 2.3.1.47), 1 protein: 6-carboxyhexanoyl-[ACP] + L-alanine + H(+) = (8S)-8-amino-7-oxononanoate + holo-[ACP] + CO2

Sub-pathway: 7,8-diaminononanoate from 8-amino-7-oxononanoate (Lys route)
Members:
- L-Lysine--8-amino-7-oxononanoate transaminase (EC 2.6.1.105), 1 protein: (8S)-8-amino-7-oxononanoate + L-lysine = (7R,8S)-7,8-diammoniononanoate + (S)-2-amino-6-oxohexanoate

Sub-pathway: 7,8-diaminononanoate from 8-amino-7-oxononanoate (SAM route)
Step 1 of 1:
- Adenosylmethionine-8-amino-7-oxononanoate aminotransferase (EC 2.6.1.62), 26 proteins: (8S)-8-amino-7-oxononanoate + S-adenosyl-L-methionine = S-adenosyl-4-methylsulfanyl-2-oxobutanoate + (7R,8S)-7,8-diammoniononanoate
- Biotin biosynthesis bifunctional protein BioAB (EC 2.8.1.6, 2.6.1.62), 5 proteins: (4R,5S)-dethiobiotin + (sulfur carrier)-SH + 2 reduced [2Fe-2S]-[ferredoxin] + 2 S-adenosyl-L-methionine = (sulfur carrier)-H + biotin + 2 5'-deoxyadenosine + 2 L-methionine + 2 oxidized [2Fe-2S]-[ferredoxin]; (8S)-8-amino-7-oxononanoate + S-adenosyl-L-methionine = S-adenosyl-4-methylsulfanyl-2-oxobutanoate + (7R,8S)-7,8-diammoniononanoate
- Bifunctional dethiobiotin synthetase/7,8-diamino-pelargonic acid aminotransferase, mitochondrial (EC 6.3.3.3, 2.6.1.62, 2.6.1.127), 1 protein: (7R,8S)-7,8-diammoniononanoate + CO2 + ATP = (4R,5S)-dethiobiotin + ADP + phosphate + 3 H(+); (8S)-8-amino-7-oxononanoate + S-adenosyl-L-methionine = S-adenosyl-4-methylsulfanyl-2-oxobutanoate + (7R,8S)-7,8-diammoniononanoate; (8S)-8-amino-7-oxononanoate + spermidine = N-(3-aminopropyl)-4-aminobutanal + (7R,8S)-7,8-diammoniononanoate
- Bifunctional dethiobiotin synthetase/adenosylmethionine-8-amino-7-oxononanoate aminotransferase (EC 6.3.3.3, 2.6.1.62), 1 protein: (7R,8S)-7,8-diammoniononanoate + CO2 + ATP = (4R,5S)-dethiobiotin + ADP + phosphate + 3 H(+); (8S)-8-amino-7-oxononanoate + S-adenosyl-L-methionine = S-adenosyl-4-methylsulfanyl-2-oxobutanoate + (7R,8S)-7,8-diammoniononanoate
- Bifunctional dethiobiotin synthetase/7,8-diamino-pelargonic acid aminotransferase, mitochondrial (EC 6.3.3.3, 2.6.1.62), 1 protein: (7R,8S)-7,8-diammoniononanoate + CO2 + ATP = (4R,5S)-dethiobiotin + ADP + phosphate + 3 H(+); (8S)-8-amino-7-oxononanoate + S-adenosyl-L-methionine = S-adenosyl-4-methylsulfanyl-2-oxobutanoate + (7R,8S)-7,8-diammoniononanoate

Sub-pathway: biotin from 7,8-diaminononanoate
Step 1 of 2:
- ATP-dependent dethiobiotin synthetase BioD (EC 6.3.3.3), 236 proteins: (7R,8S)-7,8-diammoniononanoate + CO2 + ATP = (4R,5S)-dethiobiotin + ADP + phosphate + 3 H(+)
- ATP-dependent dethiobiotin synthetase BioD 1 (EC 6.3.3.3), 8 proteins: (7R,8S)-7,8-diammoniononanoate + CO2 + ATP = (4R,5S)-dethiobiotin + ADP + phosphate + 3 H(+)
- ATP-dependent dethiobiotin synthetase BioD 2 (EC 6.3.3.3), 8 proteins: (7R,8S)-7,8-diammoniononanoate + CO2 + ATP = (4R,5S)-dethiobiotin + ADP + phosphate + 3 H(+)
- Dethiobiotin synthetase BioD (EC 6.3.3.3), 1 protein: (7R,8S)-7,8-diammoniononanoate + CO2 + ATP = (4R,5S)-dethiobiotin + ADP + phosphate + 3 H(+)
- Dethiobiotin synthetase (EC 6.3.3.3), 1 protein: (7R,8S)-7,8-diammoniononanoate + CO2 + ATP = (4R,5S)-dethiobiotin + ADP + phosphate + 3 H(+)
- Bifunctional dethiobiotin synthetase/7,8-diamino-pelargonic acid aminotransferase, mitochondrial (EC 6.3.3.3, 2.6.1.62, 2.6.1.127), 1 protein: (7R,8S)-7,8-diammoniononanoate + CO2 + ATP = (4R,5S)-dethiobiotin + ADP + phosphate + 3 H(+); (8S)-8-amino-7-oxononanoate + S-adenosyl-L-methionine = S-adenosyl-4-methylsulfanyl-2-oxobutanoate + (7R,8S)-7,8-diammoniononanoate; (8S)-8-amino-7-oxononanoate + spermidine = N-(3-aminopropyl)-4-aminobutanal + (7R,8S)-7,8-diammoniononanoate
- Bifunctional dethiobiotin synthetase/adenosylmethionine-8-amino-7-oxononanoate aminotransferase (EC 6.3.3.3, 2.6.1.62), 1 protein: (7R,8S)-7,8-diammoniononanoate + CO2 + ATP = (4R,5S)-dethiobiotin + ADP + phosphate + 3 H(+); (8S)-8-amino-7-oxononanoate + S-adenosyl-L-methionine = S-adenosyl-4-methylsulfanyl-2-oxobutanoate + (7R,8S)-7,8-diammoniononanoate
- Biotin biosynthesis bifunctional protein BioCD (EC 2.1.1.197, 6.3.3.3), 1 protein: (7R,8S)-7,8-diammoniononanoate + CO2 + ATP = (4R,5S)-dethiobiotin + ADP + phosphate + 3 H(+); malonyl-[ACP] + S-adenosyl-L-methionine = malonyl-[ACP] methyl ester + S-adenosyl-L-homocysteine
- Bifunctional dethiobiotin synthetase/7,8-diamino-pelargonic acid aminotransferase, mitochondrial (EC 6.3.3.3, 2.6.1.62), 1 protein: (7R,8S)-7,8-diammoniononanoate + CO2 + ATP = (4R,5S)-dethiobiotin + ADP + phosphate + 3 H(+); (8S)-8-amino-7-oxononanoate + S-adenosyl-L-methionine = S-adenosyl-4-methylsulfanyl-2-oxobutanoate + (7R,8S)-7,8-diammoniononanoate
Step 2 of 2:
- Biotin synthase (EC 2.8.1.6), 577 proteins: (4R,5S)-dethiobiotin + (sulfur carrier)-SH + 2 reduced [2Fe-2S]-[ferredoxin] + 2 S-adenosyl-L-methionine = (sulfur carrier)-H + biotin + 2 5'-deoxyadenosine + 2 L-methionine + 2 oxidized [2Fe-2S]-[ferredoxin]
- Biotin biosynthesis bifunctional protein BioAB (EC 2.8.1.6, 2.6.1.62), 5 proteins: (4R,5S)-dethiobiotin + (sulfur carrier)-SH + 2 reduced [2Fe-2S]-[ferredoxin] + 2 S-adenosyl-L-methionine = (sulfur carrier)-H + biotin + 2 5'-deoxyadenosine + 2 L-methionine + 2 oxidized [2Fe-2S]-[ferredoxin]; (8S)-8-amino-7-oxononanoate + S-adenosyl-L-methionine = S-adenosyl-4-methylsulfanyl-2-oxobutanoate + (7R,8S)-7,8-diammoniononanoate
- Biotin synthase 1 (EC 2.8.1.6), 4 proteins: (4R,5S)-dethiobiotin + (sulfur carrier)-SH + 2 reduced [2Fe-2S]-[ferredoxin] + 2 S-adenosyl-L-methionine = (sulfur carrier)-H + biotin + 2 5'-deoxyadenosine + 2 L-methionine + 2 oxidized [2Fe-2S]-[ferredoxin]
- Biotin synthase 2 (EC 2.8.1.6), 4 proteins: (4R,5S)-dethiobiotin + (sulfur carrier)-SH + 2 reduced [2Fe-2S]-[ferredoxin] + 2 S-adenosyl-L-methionine = (sulfur carrier)-H + biotin + 2 5'-deoxyadenosine + 2 L-methionine + 2 oxidized [2Fe-2S]-[ferredoxin]
- Biotin synthase, mitochondrial (EC 2.8.1.6), 3 proteins: (4R,5S)-dethiobiotin + (sulfur carrier)-SH + 2 reduced [2Fe-2S]-[ferredoxin] + 2 S-adenosyl-L-methionine = (sulfur carrier)-H + biotin + 2 5'-deoxyadenosine + 2 L-methionine + 2 oxidized [2Fe-2S]-[ferredoxin]
